Type: synthetic organic

Targets:
- cyclin dependent kinase 2 [CDK2] (inhibitor, inhibition; pIC50 6.4-7.0; human; PMID 8674031, 8002990)
- cyclin dependent kinase 4 [CDK4] (inhibitor, inhibition; pKi 7.2; human; PMID 8674031)

Ligand: alvocidib